IV2Fuc-nLc4Cer
KEGG glycan G00055
Also called: IV2-a-Fuc-nLc4Cer; Type IIH glycolipid; (Gal)2 (Glc)1 (GlcNAc)1 (LFuc)1 (Cer)1

## Properties
- Mass: 835.8 (Cer)
- Composition: (Gal)2 (Glc)1 (GlcNAc)1 (LFuc)1 (Cer)1

## Pathways
- Glycosphingolipid biosynthesis - lacto and neolacto series (map00601)
- Metabolic pathways (map01100)

## Networks
- Blood group carbohydrate antigen biosynthesis (nt06035)

## Classification
- Lipids > SP  Sphingolipids > SP05 Neutral glycosphingolipids > SP0505 Galbeta1-4GlcNAcbeta1-3Galbeta1-4Glc- (Neolacto series)
- Blood groups and carbohydrate antigens [br08110.html] > ABO blood group
- Glycan epitopes [br08111.html]

## Comment
- Same as: C22473

## References
- Holmes EH et al. Synthesis of type 1 and 2 lacto series glycolipid antigens in human colonic adenocarcinoma and derived cell lines is due to activation of a normally unexpressed beta 1----3N-acetylglucosaminyltransferase. J Biol Chem 262:15649-58 (1987) PMID:2960671
